Toxicity of botulinum toxin type D (botD)

Organism: Homo sapiens
Source: Reactome R-HSA-5250955

Botulinum toxin type D (botD) is only very rarely associated with human disease (Hatheway 1995) and a pathway by which it might enter the circulation from the human gut has not been described. Nevertheless, the toxin itself, a disulfide-bonded heavy chain (HC) - light chain (LC) heterodimer (“dichain”), is capable of binding to neurons by interactions with cell surface ganglioside (Kroken et al. 2011) and synaptic vesicle protein 2 (SV2) (Peng et al. 2011), the bound toxin can enter synaptic vesicles and release its LC moiety into the cytosol of targeted cells (Montal 2010), and the botD LC can cleave vesicle associated membrane proteins 1 and 2 (VAMP1 and 2) on the cytosolic face of the synaptic vesicle membrane (Schiavo et al. 1993; Yamasaki et al. 1994). These four events are annotated here.
PMID: 20233039, 8226912, 21632541, 8175689, 8542759, 21483489

Part of: Clostridium neurotoxicity

Steps in order:

Step 1. botD HC:LC binds SV2A or B or C and GD2 on the target cell surface
GD2 [plasma membrane] + SV2A,B,C [plasma membrane] + botD HC:LC dimer [extracellular region] → botD:SV2:GD2 [plasma membrane]
The botulinum toxin type D disulfide-bonded heavy chain - light chain heterodimer ("dichain") (botD HC:LC, encoded by the C. botulinum botD gene) binds ganglioside GD2 and synaptic vesicle proteins 2A (SV2A), 2B (SV2B), or 2C (SV2C) on the plasma membrane of a human target cell. In vivo, this process specifically targets synapses at neuromuscular junctions, where toxin association with ganglioside may position it to bind efficiently to SV2A, SV2B, or SV2C when those proteins are exposed at the cell surface by exocytosis (Kroken et al. 2011; Peng et al. 2011).
Where:
  GD2 = beta-D-GalNAc-(1->4)-[alpha-Neu5Ac-(2->8)-alpha-Neu5Ac-(2->3)]-beta-D-Gal-(1->4)-beta-D-Glc-(1<->1')-Cer
  SV2A,B,C = any of SV2A, SV2B, SV2C
  botD HC:LC dimer = complex of botD HC disulfide bonded, BoNT Light chain Type D
  botD HC disulfide bonded: with L-cystine (cross-link) at 450
  BoNT Light chain Type D = complex of Zn2+, botD LC disulfide bonded
  botD LC disulfide bonded: with L-cystine (cross-link) at 437
  botD:SV2:GD2 = complex of GD2, SV2A,B,C, BoNT/D HC:LC dimer
  BoNT/D HC:LC dimer = complex of botD HC disulfide bonded, BoNT Light chain Type D
PMID: 21632541, 21483489
Followed by: step 2

Step 2. botD:SV2:GD2 internalized from target cell plasma membrane to synaptic vesicle membrane
botD:SV2:GD2 [plasma membrane] → botD:SV2:GD2 [synaptic vesicle membrane]
Synaptic vesicles re-form rapidly after exocytosis, carrying vesicle membrane proteins that had been exposed on the cell surface by exocytosis back into the cell (Sudhoff 2004). The botulinum toxin type D disulfide-bonded heavy chain - light chain heterodimer (botD HC:LC) bound to ganglioside GD2 and synaptic vesicle protein 2A, 2B, or 2C (SV2A, B, or C) is inferred to be taken up as well, delivering it to the re-formed synaptic vesicle.
PMID: 15217342
Followed by: step 3

Step 3. botD HC transports botD LC from target cell synaptic vesicle membrane into cytosol
botD:SV2:GD2 [synaptic vesicle membrane] → SV2A,B,C [synaptic vesicle membrane] + GD2 [synaptic vesicle membrane] + botD HC [synaptic vesicle membrane] + botD LC:Zn2+ [cytosol]
Catalyst: botD:SV2:GD2 [synaptic vesicle membrane], transmembrane protein transporter activity (active unit: botD HC disulfide bonded)
Positive regulators: H+ [synaptic vesicle lumen]
By analogy to the process described for botulinum toxin type A (Koriazova and Montal 2003; Montal 2010), acidification, a normal step in synaptic vesicle recycling, is inferred to cause a conformational change in the botulinum toxin type D disulfide-bonded heavy chain - light chain dimer (botD HC:LC) it contains, allowing the HC part of the toxin to function as a channel through which its LC part is extruded into the neuronal cytosol where the HC - LC disulfide bond is cleaved.
Where:
  botD LC:Zn2+ = complex of botD LC, Zn2+
PMID: 20233039, 12459720
Followed by: step 4, step 5

Step 4. botD LC cleaves target cell VAMP2
VAMP2 [synaptic vesicle membrane] → VAMP2(2-59) [cytosol] + VAMP2(60-116) [synaptic vesicle membrane]
Catalyst: botD LC:Zn2+ [cytosol], metalloendopeptidase activity (EC 3.4.24.-)
Botulinum toxin type D light chain (botD LC), in the cytosol of a target cell, catalyzes the removal of an aminoterminal peptide from vesicle-associated membrane protein 2 (VAMP2). botD LC is a zinc metalloprotease (Arndt et al. 2006; Schiavo et al. 1993; Yamasaki et al. 1994). VAMP2 is associated with the cytosolic face of the target cell synaptic vesicle and is required for vesicle docking and exocytosis. Its cleavage by botulinum toxin blocks synaptic vesicle fusion with the plasma membrane and neurotransmitter release (Sudhof et al, 1993; Sudhof 2004).
PMID: 8402889, 16519520, 15217342, 8226912, 8175689

Step 5. botD LC cleaves target cell VAMP1
VAMP1 [synaptic vesicle membrane] → VAMP1(1-61) [cytosol] + VAMP1(62-118) [synaptic vesicle membrane]
Catalyst: botD LC:Zn2+ [cytosol], metalloendopeptidase activity (EC 3.4.24.-)
Botulinum toxin type D light chain (botD LC), in the cytosol of a target cell, catalyzes the removal of an aminoterminal peptide from vesicle-associated membrane protein 1 (VAMP1). botD LC is a zinc metalloprotease (Arndt et al. 2006; Schiavo et al. 1993; Yamasaki et al. 1994). VAMP1 is associated with the cytosolic face of the target cell synaptic vesicle and is required for vesicle docking and exocytosis. Its cleavage by botulinum toxin blocks synaptic vesicle fusion with the plasma membrane and neurotransmitter release (Sudhof et al, 1993; Sudhof 2004).
PMID: 8402889, 16519520, 15217342, 8226912, 8175689

Genes (5): SV2A, SV2B, SV2C, VAMP1, VAMP2
Clostridium botulinum D phage genes: botD